Caption: The signal pathway of nicotine-induced angiogenesis via activation of nAChR in non-neuronal cells. Binding of nicotine to the α7-nAChR leads to calcium influx through ionic channel, which is enhanced by the simultaneous activation of voltage-activated Ca2+-channels. The induced calcium permeability recruits phospholipase C (PLC-g), leading to the formation of inositol triphosphate (IP3) and diacylglycerol (DAG). DAG then activates a signaling cascade through protein kinase C (PKC) and increased intracellular Ca2+ through (RAF1) and the mitogen-activated protein kinases (MAPK) cascade. At the same time, IP3 acts on endoplasmic reticulum (ER) and releases Ca2+ from intracellular stores. These signaling cascades from calcium influx lead to stimulation of cell proliferation, migration and survival.
Paper: Nicotine: A Double-Edged Sword in Atherosclerotic Disease . Chun-Chieh Liu, et al. Zhonghua Minguo Xin Zang Xue Hui Za Zhi. 2014 Mar;30(2):108-113. PMC4805015, F1
Pathway figure: Signal pathway of nicotine-induced angiogenesis via activation of nAChR in non-neuronal cells
